Target: RCOR2
Organism: Homo sapiens
Identifier: Q8IZ40
Protein name: REST corepressor 2

Regulation collected from pathway and interaction resources:
Binding partners, no direction known: ARR3 [HPRD, SPIKE; PMID 16169070]

Intercellular roles and location: intracellular